Reaction catalysed:
- L-alanyl-L-glutamate = L-alanyl-D-glutamate
Rhea reactions: L-alanyl-L-glutamate = L-alanyl-D-glutamate (RHEA:28394)
Cofactors recorded on its proteins: Mg(2+) (6)
Pathways recorded on its proteins:
- Cell wall degradation; peptidoglycan degradation (3)
- Cell wall biogenesis; peptidoglycan recycling (1)

Swiss-Prot proteins (6 in 6 organisms):
- Bacillus subtilis (strain 168): ykfB (O34508)
- Bacteroides thetaiotaomicron (strain ATCC 29148 / DSM 2079 / JCM 5827 / CCUG 10774 / NCTC 10582 / VPI-5482 / E50): BT_1313 (Q8A861)
- Clostridium acetobutylicum (strain ATCC 824 / DSM 792 / JCM 1419 / IAM 19013 / LMG 5710 / NBRC 13948 / NRRL B-527 / VKM B-1787 / 2291 / W): CA_C0192 (Q97MK4)
- Escherichia coli (strain K12): ycjG (P51981)
- Francisella tularensis subsp. novicida (strain ATCC 15482 / CCUG 33449 / U112): FTN_0700 (A0Q5S7)
- Thermotoga maritima (strain ATCC 43589 / DSM 3109 / JCM 10099 / NBRC 100826 / MSB8): TM_0006 (Q9WXM1)

This is EC 5.1.1.20, L-Ala-D/L-Glu epimerase.
Other names: AE epimerase
Class: Isomerases (EC 5.-.-.-) > Racemases and epimerases (EC 5.1.-.-) > Acting on amino acids and derivatives (EC 5.1.1.-)
Comments:
- The enzyme, characterized from the bacteria Escherichia coli and Bacillus subtilis, is involved in the recycling of the murein peptide, of which L-Ala-D-Glu is a component.
- In vitro the enzyme from E.coli epimerizes several L-Ala-L-X dipeptides with broader specificity than the enzyme from B.subtilis.
- Formerly EC 5.1.1.n1.
